SEPT11: innate immunity interactions
Curated in InnateDB. Organism: Homo sapiens.

- SEPT11 interacts with Stat3 (physical association). pull down, epithelial cell, embryonic kidney cell line, PMID 24013128